Pathway figure: Schematic diagram describing the effects of the Gas6-Mer axis on endothelial dysfunction in the overlapping pathology between GVHD and TA-TMA Gas6 may be secreted from donor lymphocytes and monocytes in the peripheral blood of patients with GVHD
Paper: A critical role of the Gas6-Mer axis in endothelial dysfunction contributing to TA-TMA associated with GVHD. Miki Furukawa, et al. Blood Adv. 2019 Jul 23;3(14):2128-2143. PMC6650735, F7
Automatic matches of the figure's words to Homo sapiens gene names (unchecked): GAS6, TNF, IL18, SERPINE1, TICAM1, VCAM1, GPER1, MERTK

Caption: Schematic diagram describing the effects of the Gas6-Mer axis on endothelial dysfunction in the overlapping pathology between GVHD and TA-TMA Gas6 may be secreted from donor lymphocytes and monocytes in the peripheral blood of patients with GVHD. Gas6 mediated via Mer tyrosine kinase receptor induced platelet aggregation and hypercoagulable status, leading to subsequent TA-TMA onset. In addition, Gas6-Mer signaling pathway enhances progressive endothelial impairment in the common pathology between GVHD and TA-TMA.
